Causal activity model. Organism: Danio rerio.

1. activity of prss56 [PMID 35285860]
   is causally upstream of or within camera-type eye morphogenesis [PMID 35285860]

2. activity of fbn1 [PMID 35285860]
   is causally upstream of or within camera-type eye morphogenesis [PMID 35285860]

Gene products: fbn1, prss56

Model: eye morphogenesis enabled by prss56 and fbn1 (D.rerio)